EC 1.14.14.82: flavonoid 3'-monooxygenase (BRENDA) (part 2 of 3)

KM:
- 0.000072 mM for apigenin (pH 7.5, 30°C, enzyme from white rice); Oryza sativa Japonica Group [Park 2016]
- 0.000085 mM for apigenin (pH 7.5, 30°C, enzyme from black rice); Oryza sativa Japonica Group [Park 2016]
- 0.000098 mM for kaempferol (pH 7.5, 30°C, enzyme from black rice); Oryza sativa Japonica Group [Park 2016]
- 0.0001 mM for apigenin (pH 7.0, 25°C); Fragaria x ananassa [Thill 2013]
- 0.000108 mM for naringenin (pH 7.5, 30°C, enzyme from black rice); Oryza sativa Japonica Group [Park 2016]
- 0.00011 mM for kaempferol (pH 7.5, 30°C, enzyme from white rice); Oryza sativa Japonica Group [Park 2016]
- 0.00024 mM for apigenin (pH 7.5, 30°C, enzyme from white rice); Oryza sativa Japonica Group [Park 2016]
- 0.000286 mM for naringenin (pH 7.5, 30°C, enzyme from white rice); Oryza sativa Japonica Group [Park 2016]
- 0.0005 mM for naringenin (allele 2, pH 7.5, 30°C); Dahlia pinnata [Schlangen 2010]
- 0.0008 mM for naringenin; Torenia sp. [Ueyama 2002]
- 0.0009 mM for naringenin (allele 1, pH 7.5, 30°C); Dahlia pinnata [Schlangen 2010]
- 0.001 mM for kaempferol (pH 7.0, 25°C); Fragaria x ananassa [Schwinn 2014]
- 0.001 mM for naringenin (pH 7.0, 25°C); Fragaria x ananassa [Thill 2013, Schwinn 2014]
- 0.00103 mM for dihydrokaempferol (pH 7.5, 30°C, enzyme from black rice); Oryza sativa Japonica Group [Park 2016]
- 0.0012 mM for naringenin (pH 7.3, 25°C); Arabidopsis thaliana [Schwinn 2014]
- 0.0013 mM for dihydrokaempferol (allele 2, pH 7.5, 30°C); Dahlia pinnata [Schlangen 2010]
- 0.0013 mM for kaempferol (pH 7.0, 25°C); Tagetes erecta [Schwinn 2014]
- 0.0019 mM for kaempferol (pH 7.3, 25°C); Arabidopsis thaliana [Schwinn 2014]
- 0.002 mM for dihydrokaempferol (pH 7.0, 25°C); Tagetes erecta [Schwinn 2014]
- 0.002494 mM for dihydrokaempferol (pH 7.5, 30°C, enzyme from white rice); Oryza sativa Japonica Group [Park 2016]
- 0.0029 mM for kaempferol (pH 7.5, 30°C, enzyme from white rice); Oryza sativa Japonica Group [Park 2016]
- 0.003 mM for kaempferol; Torenia sp. [Ueyama 2002]
- 0.003 mM for naringenin (pH 7.0, 25°C); Tagetes erecta [Schwinn 2014]
- 0.0035 mM for dihydrokaempferol (allele 1, pH 7.5, 30°C); Dahlia pinnata [Schlangen 2010]
- 0.004 mM for dihydrokaempferol; Torenia sp. [Ueyama 2002]
- 0.004 mM for naringenin (pH 7.0, 25°C); Fragaria vesca [Thill 2013]
- 0.0054 mM for apigenin (pH 7.0, 25°C); Tagetes erecta [Schwinn 2014]
- 0.0058 mM for apigenin (pH 7.0, 25°C); Fragaria x ananassa [Schwinn 2014]
- 0.0064 mM for apigenin (pH 7.3, 25°C); Arabidopsis thaliana [Schwinn 2014]
- 0.00715 mM for kaempferol; Columnea hybrida [Stich 1988]
- 0.0074 mM for 5-deoxyleucopelargonidin (pH 7.3, 25°C); Arabidopsis thaliana [Schwinn 2014]
- 0.0079 mM for 5-deoxyleucopelargonidin (pH 7.0, 25°C); Tagetes erecta [Schwinn 2014]
- 0.009 mM for dihydrokaempferol (pH 7.0, 25°C); Fragaria x ananassa [Schwinn 2014]
- 0.009 mM for dihydrokaempferol (pH 7.3, 25°C); Arabidopsis thaliana [Schwinn 2014]
- 0.009 mM for naringenin (pH 7.0, 25°C); Fragaria x ananassa [Thill 2013]
- 0.0171 mM for naringenin (pH 7.0, 30°C); Camellia sinensis [Zhou 2016]
- 0.019 mM for apigenin; Perilla frutescens [Kitada 2001]
- 0.02 mM for dihydrokaempferol; Perilla frutescens [Kitada 2001]
- 0.02 mM for naringenin; Perilla frutescens [Kitada 2001]
- 0.021 mM for apigenin; Torenia sp. [Ueyama 2002]
- 0.021 mM for naringenin (pH 7.0, 25°C); Fragaria vesca [Thill 2013]
- 0.022 mM for naringenin (pH 7.0, 25°C); Fragaria vesca [Thill 2013]
- 0.048 mM for apigenin (pH 7.0, 25°C); Fragaria vesca [Thill 2013]
- 0.06806 mM for kaempferol (pH 7.0, 30°C); Camellia sinensis [Zhou 2016]
- 0.1436 mM for dihydrokaempferol (pH 7.0, 30°C); Camellia sinensis [Zhou 2016]
- 24 mM for naringenin; Citrus sinensis [Doostdar 1995]

kcat:
- 0.00000016 s-1 for dihydrokaempferol (pH 7.0, 30°C); Camellia sinensis [Zhou 2016]
- 0.00000036 s-1 for kaempferol (pH 7.0, 30°C); Camellia sinensis [Zhou 2016]
- 0.00000082 s-1 for naringenin (pH 7.0, 30°C); Camellia sinensis [Zhou 2016]
- 10.2 s-1 for kaempferol (pH 7.0, 25°C); Tagetes erecta [Schwinn 2014]
- 10.6 s-1 for naringenin (pH 7.0, 25°C); Fragaria x ananassa [Schwinn 2014]
- 12.3 s-1 for 5-deoxyleucopelargonidin (pH 7.3, 25°C); Arabidopsis thaliana [Schwinn 2014]
- 12.5 s-1 for dihydrokaempferol (pH 7.0, 25°C); Tagetes erecta [Schwinn 2014]
- 12.7 s-1 for dihydrokaempferol (pH 7.3, 25°C); Arabidopsis thaliana [Schwinn 2014]
- 13.4 s-1 for apigenin (pH 7.0, 25°C); Fragaria x ananassa [Schwinn 2014]
- 17 s-1 for kaempferol (pH 7.0, 25°C); Fragaria x ananassa [Schwinn 2014]
- 17 s-1 for naringenin (pH 7.0, 25°C); Tagetes erecta [Schwinn 2014]
- 2.1 s-1 for naringenin (pH 7.3, 25°C); Arabidopsis thaliana [Schwinn 2014]
- 22.1 s-1 for apigenin (pH 7.0, 25°C); Tagetes erecta [Schwinn 2014]
- 38.7 s-1 for 5-deoxyleucopelargonidin (pH 7.0, 25°C); Tagetes erecta [Schwinn 2014]
- 5.8 s-1 for kaempferol (pH 7.3, 25°C); Arabidopsis thaliana [Schwinn 2014]
- 81.4 s-1 for dihydrokaempferol (pH 7.0, 25°C); Fragaria x ananassa [Schwinn 2014]
- 9.3 s-1 for apigenin (pH 7.3, 25°C); Arabidopsis thaliana [Schwinn 2014]

kcat/KM:
- 0.0000011 mM-1 s-1 for dihydrokaempferol (pH 7.0, 30°C); Camellia sinensis [Zhou 2016]
- 0.0000053 mM-1 s-1 for kaempferol (pH 7.0, 30°C); Camellia sinensis [Zhou 2016]
- 0.000048 mM-1 s-1 for naringenin (pH 7.0, 30°C); Camellia sinensis [Zhou 2016]
- 10000 mM-1 s-1 for naringenin (pH 7.0, 25°C); Fragaria x ananassa [Schwinn 2014]
- 1400 mM-1 s-1 for dihydrokaempferol (pH 7.3, 25°C); Arabidopsis thaliana [Schwinn 2014]
- 1500 mM-1 s-1 for apigenin (pH 7.3, 25°C); Arabidopsis thaliana [Schwinn 2014]
- 1700 mM-1 s-1 for 5-deoxyleucopelargonidin (pH 7.3, 25°C); Arabidopsis thaliana [Schwinn 2014]
- 1700 mM-1 s-1 for kaempferol (pH 7.0, 25°C); Fragaria x ananassa [Schwinn 2014]
- 1800 mM-1 s-1 for naringenin (pH 7.3, 25°C); Arabidopsis thaliana [Schwinn 2014]
- 2300 mM-1 s-1 for apigenin (pH 7.0, 25°C); Fragaria x ananassa [Schwinn 2014]
- 3100 mM-1 s-1 for kaempferol (pH 7.3, 25°C); Arabidopsis thaliana [Schwinn 2014]
- 4100 mM-1 s-1 for apigenin (pH 7.0, 25°C); Tagetes erecta [Schwinn 2014]
- 5000 mM-1 s-1 for 5-deoxyleucopelargonidin (pH 7.0, 25°C); Tagetes erecta [Schwinn 2014]
- 5600 mM-1 s-1 for naringenin (pH 7.0, 25°C); Tagetes erecta [Schwinn 2014]
- 6300 mM-1 s-1 for dihydrokaempferol (pH 7.0, 25°C); Tagetes erecta [Schwinn 2014]
- 7700 mM-1 s-1 for kaempferol (pH 7.0, 25°C); Tagetes erecta [Schwinn 2014]
- 900 mM-1 s-1 for dihydrokaempferol (pH 7.0, 25°C); Fragaria x ananassa [Schwinn 2014]

Specific activity:
- activities of recombinant chimeric mutant enzymes, overview; Gerbera hybrid cultivar [Seitz 2007]
- 0.000003 µmol/min/mg (recombinant wild-type F3'H); Gerbera hybrid cultivar [Seitz 2007]

Function:
- evolution (duplication of F3'H genes in plants, overview); Malus domestica [Han 2010]
- metabolism (MdF3'H genes are coordinately expressed with other genes in the anthocyanin biosynthetic pathway in apple); Malus domestica [Han 2010]
- metabolism (flavonoid 3',5'-hydroxylases and flavonoid 3'-hydroxylases competitively control the synthesis of delphinidin and cyanidin, the precursors of blue and red anthocyanins, anthocyanin profiling in strain PN40024, overview); Vitis vinifera [Falginella 2010]
- metabolism (the dark or light brown color variation in injured leaves of sorghums is associated with the gene expression of flavone synthase II and flavonoid 3'-hydroxylase. Flavone synthase II pathway is activated to synthesize flavones (apigenin and luteolin) and the expression level of flavonoid 3'-hydroxylase changes the balance of apigenin and luteolin. Expression of flavone synthase II is related to the synthesis of flavones (apigenin and luteolin) and the expression level of flavonoid 3'-hydroxylase is related to the balance of apigenin and luteolin. Expression of flavone synthase II and flavonoid 3'-hydroxylase is thus associated with dark or light brown coloration in tan-colored injured leaves of sorghum. Expression of both flavone synthase II and flavonoid 3'-hydroxylase leads to the synthesis of apigenin and luteolin in Sorghum bicolor); Sorghum bicolor [Mizuno 2016]
- metabolism (the drastic decline of flavonoid 3'-hydroxylase expression occurring during fruit ripening in Fragaria ananassa is reflected by the anthocyanin composition, which shows a prevalence of pelargonidin in ripe fruits of Fragaria ananassa); Fragaria x ananassa [Thill 2013]
- metabolism (the enzyme is involved in anthocyanin biosynthesis); Viola x wittrockiana, Perilla frutescens var. crispa [Li 2014, Fukushima 2015]
- metabolism (the enzyme is involved in biosynthesis of 3',4'-catechins, 3',4',5'-catechins and flavan 3-ols in the leaves); Camellia sinensis [Zhou 2016]
- metabolism (the enzyme is involved in flavonoid pathway); Oryza sativa Japonica Group [Park 2016]
- metabolism (the enzyme is involved in synthesis of luteolinidin. The level of expression of flavonoid 3'-hydroxylase is a critical determinant of color variation in Sorghum leaves infected with Bipolaris sorghicola); Sorghum bicolor [Mizuno 2014]
- metabolism (the high expression of flavonoid 3'-hydroxylase during fruit ripening in Fragaria vesca is reflected by the anthocyanin composition, which shows a high content of cyanidin); Fragaria vesca [Thill 2013]
- physiological function (enzyme expression is associated with anthocyanin accumulation in five different sweet potato cultivars tested); Ipomoea batatas [Zhou 2012]
- physiological function (expression of CYP75B50 gene in petunia results in a more reddish flower color change. The petals expressing CYP75B50 gene contain an increased amount of 3'-hydroxylated anthocyanidin (peonodin and cyanidin)); Antirrhinum kelloggii [Ishiguro 2012]
- physiological function (loss of enzyme activity leads to accumulation of 3,5-di-O-(beta-glucopyranosyl)pelargonidin 6''-O-4,6'''-O-1-cyclic malate instead of 3,5-di-O-(beta-glucopyranosyl)cyanidin 6''-O-4,6'''-O-1-cyclic malate, the only difference between these two anthocyanins is a hydroxyl group present at the 3' position in the B-ring of aglycone. Loss of enzyme results in a color change in buds from purple to deep pink. Mutation is due to an active hAT type transposable element, designated Tdic101. The color change is attributed to Tdic101 insertion into the second intron of flavonoid 3'-hydroxylase); Dianthus caryophyllus [Momose 2013]
- physiological function (mutation tt7 carrying an internal stop codon leads to the transparent testa phenotype due to lack of tannins in the seed coat); Arabidopsis thaliana [Schoenbohm 2000]
- physiological function (part of flavonoid biosynthetic pathway); Rhododendron x pulchrum [Nakatsuka 2008]
- physiological function (the enzyme introduces a hydroxyl group at 3' position of the B-ring of the flavonoid molecule leading to the formation of 3',4'-hydroxylated flavonoids); Malus domestica [Han 2010]
- physiological function (the expression level of flavonoid 3'-monooxygenase is related to the balance of apigenin and luteolin. Expression of FNSII and flavonoid 3'-monooxygenase is associated with dark or light brown coloration in tan-colored injured leaves of sorghum); Sorghum bicolor [Mizuno 2016]
- physiological function (the expression levels of both flavonoid 3'-hydroxylase and flavonoid 3', 5'-hydroxylase, EC 1.14.14.82 and EC 1.14.14.81, respectively, correlate positively with the anthocyanin accumulation pattern in leaves from Epimedium sagittatum); Epimedium sagittatum [Huang 2012]

Expression:
- ectopic expression of apple F3'H genes contributes to anthocyanin accumulation in the Arabidopsis thaliana transparent testa7-1 mutant tt7 grown under nitrogen stress, overview. Transgenic Arabidopsis tt7 seedlings xpressing apple F3'H regain red color pigmentation and significantly accumulate both 4'-hydroxylated pelargonidin and 3',4'-hydroxylated cyanidin; Malus domestica [Han 2010]
- enzyme expression is under control of pericarp color1, P1; Zea mays [Sharma 2012]
- enzyme is highly expressed in all stages of fruit ripening; Fragaria vesca [Thill 2013]
- down-regulated (drastic decline in expression during fruit ripening); Fragaria x ananassa [Thill 2013]
- up-regulated (expression is induced by UV irradiation); Arabidopsis thaliana [Schoenbohm 2000]
- up-regulated (expression level increases in response to nitrogen depletion after 12 days of treatment, in agreement with a corresponding increase in 3',4'-catechins, 3',4',5'-catechins and flavan 3-ols content in the leaves); Camellia sinensis [Zhou 2016]
- up-regulated (increase at stage of pigmentation initiation); Rhododendron x pulchrum [Nakatsuka 2008]
- up-regulated (transcript level is significantly higher in red form of the plant than in the green form of plants); Perilla frutescens var. crispa [Fukushima 2015]

Localisation:
- microsome; Columnea hybrida, Sinningia cardinalis, Antirrhinum majus, Zea mays, Glandularia x hybrida, Petroselinum crispum, Dianthus caryophyllus, Matthiola incana, Citrus sinensis, Vitis vinifera, Malus domestica, Arabidopsis thaliana [Stich 1988, Stich 1987, Forkmann 1981, Larson 1986, Stotz 1984, Hagmann 1983, Spribille 1982, Forkmann 1980, Doostdar 1995, Bogs 2006, Han 2010, Schoenbohm 2000]
- tonoplast; Glycine max [Toda 2012]

Source tissue:
- F3'H-1 tissue expression analysis; Brassica napus [Xu 2007]
- enzyme is constitutively expressed in all tested tissues including fibrous roots, thick roots, storage roots, stems and leaves. During storage root formation, enzyme is expressed most abundantly in the storage roots; Ipomoea batatas [Zhou 2012]
- expression in all tissues tested; Epimedium sagittatum [Huang 2012]
- no expression of F3'H3 in mesocotyl; Sorghum bicolor [Shih 2006]
- one F3'H gene copy is expressed in both vegetative and reproductive organs at comparable levels among cultivars, while the other is transcriptionally silent; Vitis vinifera [Falginella 2010]
- tissue expression pattern of gene GmF3'H at different developmental stages; Glycine max [Zabala 2003]
- tissue- and development-specific expression, F3'H is expressed in grapes before flowering, when 3'-hydroxylated flavonols are made, and after flowering, when proanthocyanidins are synthesized, the expression of flavonoid hydroxylases in grape is correlated to the expression of cytochrome b5, overview; Vitis vinifera [Bogs 2006]
- bud (most active in developmental stages 2-5 of bud and flower formation); Matthiola incana [Dangelmayr 1983]
- cell culture; Petroselinum crispum, Citrus sinensis [Hagmann 1983, Doostdar 1995]
- flower; Antirrhinum majus, Ipomoea purpurea, Ipomoea nil, Ipomoea tricolor, Perilla frutescens, Allium cepa, Arabidopsis thaliana, Gentiana triflora, Glycine max, Pelargonium x hortorum, Petunia x hybrida, Matthiola incana, Torenia hybrid cultivar, Callistephus chinensis, Osteospermum hybrid cultivar, Gerbera hybrid cultivar, Pilosella officinarum, Chrysanthemum x morifolium, Viola x wittrockiana [Forkmann 1981, Hoshino 2003, Seitz 2006, Seo 2007, Li 2014]
- flower (high level of F3'H expression); Vitis vinifera [Jeong 2006]
- flower (immature); Vitis vinifera [Castellarin 2006]
- flower (low expression level); Arabidopsis thaliana [Schoenbohm 2000]
- flower bud (very high expression level in red young leaves and red-purple flower buds); Epimedium sagittatum [Huang 2012]
- fruit (berry skin); Vitis vinifera [Jeong 2006]
- fruit (berry skin and flesh); Vitis vinifera [Castellarin 2006]
- fruit (regulation during fruit development, overview, berry skin, transcriptional regulation of the enzyme, onset of expression after flowering, low expression at the onset of ripening, high expression after veraison concomitant with the accumulation of 3'- and 3',5'-hydroxylated anthocyanins, overview); Vitis vinifera [Bogs 2006]
- fruit (throughout the development of fruits, the transcriptional levels of MdF3'H genes along with other anthocyanin biosynthesis genes are higher in the red-skinned cv. Red Delicious than that in the yellow-skinned cv. Golden Delicious. Patterns of MdF3'H gene expression correspond to accumulation patterns of flavonoids in apple fruit); Malus domestica [Han 2010]
- leaf; Glycine max, Sorghum bicolor, Camellia sinensis [Nagamatsu 2009, Mizuno 2016, Zhou 2016]
- leaf (apex, apical leaflet, reddish pigmented shoot tips); Vitis vinifera [Castellarin 2006]
- leaf (enzyme is constitutively expressed in all tested tissues including fibrous roots, thick roots, storage roots, stems and leaves); Ipomoea batatas [Zhou 2012]
- leaf (highly expressed); Oryza sativa Japonica Group [Park 2016]
- leaf (low amount); Rhododendron x pulchrum [Nakatsuka 2008]
- leaf (senescing leaf, low expression level); Arabidopsis thaliana [Schoenbohm 2000]
- leaf (very high expression level in red young leaves and red-purple flower buds, modertate expression in green old leaf); Epimedium sagittatum [Huang 2012]
- leaf highly expressed; Cynara cardunculus var. scolymus [De Palma 2014]
- mesocotyl; Sorghum bicolor [Shih 2006]
- pericarp; Brassica napus [Xu 2007]
- petal; Perilla frutescens, Allium cepa, Arabidopsis thaliana, Gentiana triflora, Glycine max, Ipomoea nil, Pelargonium x hortorum, Petunia x hybrida, Matthiola incana, Torenia hybrid cultivar, Callistephus chinensis, Osteospermum hybrid cultivar, Gerbera hybrid cultivar, Pilosella officinarum, Chrysanthemum x morifolium, Rhododendron x pulchrum, Antirrhinum kelloggii [Seitz 2006, Seo 2007, Nakatsuka 2008, Ishiguro 2012]
- petal (of flowers at early stage of development); Petunia x hybrida [Brugliera 1999]
- petal (the transcript level do not differ significantly between the cyanic blotches and acyanic areas of the petal in stages III to V of flower development); Viola x wittrockiana [Li 2014]
- petiole (low expression level); Epimedium sagittatum [Huang 2012]
- plant; Glycine max [Zabala 2003]
- plant hilum (of immature seed coat); Glycine max [Toda 2012]
- root (enzyme is constitutively expressed in all tested tissues including fibrous roots, thick roots, storage roots, stems and leaves. During storage root formation, enzyme is expressed most abundantly in the storage roots); Ipomoea batatas [Zhou 2012]
- root (moderate expression level); Epimedium sagittatum [Huang 2012]
- root (weakly expressed); Oryza sativa Japonica Group [Park 2016]
- seed; Glycine max, Vitis vinifera, Brassica napus [Zabala 2003, Castellarin 2006, Xu 2007, Nagamatsu 2009]
- seed (F3'H is expressed consistent with the accumulation of 3'-hydroxylated proanthocyanidins in this tissue); Vitis vinifera [Bogs 2006]
- seed (expressed predominantly in the developing seeds of black rice and not in those of white and red rice); Oryza sativa Japonica Group [Park 2016]
- seed (high level of F3'H expression); Vitis vinifera [Jeong 2006]
- seed (predominantly in hilum and funiculus of immature seed coat); Glycine max [Toda 2012]
- seedling; Zea mays, Glycine max [Larson 1986, Zabala 2003]
- seedling (etiolated); Sorghum bicolor [Shih 2006]
- sepal; Rhododendron x pulchrum [Nakatsuka 2008]
- sepal (highest level is present in S2 sepals, which shows 1.8fold higher expression levels than the lowest stage of expression, S1 sepals); Delphinium semibarbatum [Miyahara 2016]
- shoot; Camellia sinensis [Zhou 2016]
- silique (high expression level); Arabidopsis thaliana [Schoenbohm 2000]
- stamen; Rhododendron x pulchrum [Nakatsuka 2008]
- stem (enzyme is constitutively expressed in all tested tissues including fibrous roots, thick roots, storage roots, stems and leaves); Ipomoea batatas [Zhou 2012]
- stem (high level of F3'H expression); Vitis vinifera [Jeong 2006]
- stem (low expression level); Arabidopsis thaliana [Schoenbohm 2000]
- tendril (high level of F3'H expression); Vitis vinifera [Jeong 2006]

Variants:
- an enzyme-deficient mutant line shows altered flower color, i.e. fuchsia flowers instead of bright blue due to accumulation of dihydrokaempherol instead of dihydroquercetin; Ipomoea tricolor [Hoshino 2003]
- an enzyme-deficient mutant line shows altered flower color, i.e. magenta flowers instead of bright blue due to accumulation of dihydrokaempherol instead of dihydroquercetin; Ipomoea nil [Hoshino 2003]
- an enzyme-deficient mutant line shows altered flower color, i.e. pink flowers instead of dark purple due to accumulation of dihydrokaempherol instead of dihydroquercetin; Ipomoea purpurea [Hoshino 2003]
- downregulation of the F3'H gene expression by virus-induced gene silencing in soybean does not alter the tawny pubescence pigmentation proved to be unchanged in greenhouse-grown plants, but is reduced when the steady-state mRNA level of the F3'H gene is reduced to approximately 5% of that of greenhouse-grown plants, phenotypes, overview; Glycine max [Nagamatsu 2009]
- generation of chimeric constructs consisting of cDNA fragments of Gerbera hybrida F3'H and Osteospermum hybrida F3'5'H, EC 1.14.13.88, overview; Gerbera hybrid cultivar [Seitz 2007]
- loss of enzyme activity leads to accumulation of 3,5-di-O-(beta-glucopyranosyl)pelargonidin 6''-O-4,6'''-O-1-cyclic malate instead of 3,5-di-O-(beta-glucopyranosyl)cyanidin 6''-O-4,6'''-O-1-cyclic malate, the only difference between these two anthocyanins is a hydroxyl grouppresent at the 3' position in the B-ring of aglycone. Loss of enzme results in a color change in buds from purple to deep pink. Mutation is due to an active hAT type transposable element, designated Tdic101. The color change is attributed to Tdic101 insertion into the second intron of flavonoid 3'-hydroxylase; Dianthus caryophyllus [Momose 2013]
- recombinant expression of the flavonoid 3',5'-hydroxylase, EC 1.14.13.88, from Petunia sp. in Dendrathemum grandiflora plants leads to competition of the endogenous flavonoid 3'-hydroxylase with the recombinant enzyme for the same substrates in the flavonoid biosynthetic pathway leading to a change in flower petal colors, phenotype, overview; Chrysanthemum x morifolium [Seo 2007]
- T484F (site-directed mutagenesis, altered substrate specificity compared to the wild-type enzyme); Gerbera hybrid cultivar [Seitz 2007]
- T487A (site-directed mutagenesis, altered substrate specificity compared to the wild-type enzyme); Gerbera hybrid cultivar [Seitz 2007]
- T487S (site-directed mutagenesis, a conservative Thr to Ser exchange at position 487 conferred additional 5'-hydroxylation activity to recombinant Gerbera hybrida F3'H); Gerbera hybrid cultivar [Seitz 2007]
- V425A (mutation in allele 2, complete loss of the ability th hydroxylate the 6'-deoxychalcone isoliquiritigenin in position 3, i.e. reaction of chalcone 3-hydroxylase); Dahlia pinnata [Schlangen 2010]
- Y484F/T487S (site-directed mutagenesis, altered substrate specificity compared to the wild-type enzyme); Gerbera hybrid cultivar [Seitz 2007]

References:
[Dangelmayr 1983] Dangelmayr, B.; Stotz, G.; Spribille, R.; Forkmann, G. Relationship between flower development, anthocyanin accumulation and activity of enzymes involved in flavonoid biosynthesis in Matthiola incana R.Br. (1983), Z. Naturforsch. C, 38, 551-555.
[Stich 1988] Stich, K.; Forkmann, G. Studies on columnidin biosynthesis with flower extracts from Columnea hybrida (1988), Z. Naturforsch. C, 43, 311-314.
[Stich 1987] Stich, K.; Forkmann, G. Enzymatic synthesis of 4'- and 3',4'-hydroxylated flavanones and flavones with flower extracts of Sinningia cardinalis (1987), Z. Naturforsch. C, 42, 1193-1199.
[Forkmann 1981] Forkmann, G.; Stotz, G. Genetic control of flavanone 3-hydroxylase activity and flavonoid 3'-hydroxylase activity in Antirrhinum majus (Snapdragon) (1981), Z. Naturforsch. C, 36, 411-416.
[Larson 1986] Larson, R.L.; Bussard, J.B. Microsomal flavonoid 3'-monooxygenase from maize seedlings (1986), Plant Physiol., 80, 483-486.
[Stotz 1984] Stotz, G.; Spribille, R.; Forkmann, G. Flavonoid biosynthesis in flowers of Verbena hybrida (1984), J. Plant Physiol., 116, 173-183.
[Hagmann 1983] Hagmann, M.L.; Heller, W.; Grisebach, H. Induction and characterization of a microsomal flavonoid 3-hydroxylase from parsley cell cultures (1983), Eur. J. Biochem., 134, 547-554.
[Spribille 1982] Spribille, R.; Forkmann, G. Chalcone synthesis and hydroxylation of flavonoids in 3'-position with enzyme preparations from flowers of Dianthus caryophyllus L. (carnation) (1982), Planta, 155, 176-182.
[Forkmann 1980] Forkmann, G.; Heller, W.; Grisebach, H. Anthocyanin biosynthesis in flowers of Matthiola incana flavanone 3- and flavonoid 3'-hydroxylases (1980), Z. Naturforsch. C, 35, 691-695.
[Brugliera 1999] Brugliera, F.; Barri-Rewell, G.; Holton, T.A.; Mason, J.G. Isolation and characterization of a flavonoid 3'-hydroxylase cDNA clone corresponding to the Ht1 locus of petunia hybrida (1999), Plant J., 19, 441-451.
[Kitada 2001] Kitada, C.; Gong, Z.; Tanaka, Y.; Yamazaki, M.; Saito, K. Differential expression of two cytochrome P450s involved in the biosynthesis of flavones and anthocyanins in chemo-varietal forms of Perilla frutescens (2001), Plant Cell Physiol., 42, 1338-1344.
[Ueyama 2002] Ueyama, Y.; Suzuki, K.i.; Fukuchi-Mizutani, M.; Fukui, Y.; Miyazaki, K.; Ohkawa, H.; Kusumi, T.; Tanaka, Y. Molecular and biochemical characterization of torenia flavonoid 3'-hydroxylase and flavone synthase II and modification of flower color by modulating the expression of these genes (2002), Plant Sci., 163, 253-263.
[Doostdar 1995] Doostdar, H.; Shapiro, J.P.; Niedz, R.; Burke, M.D.; McCollum, T.G.; McDonald, R.E.; Mayer, R.T. A cytochrome P450 mediated naringenin 3'-hydroxylase from sweet orange cell cultures (1995), Plant Cell Physiol., 36, 69-77.
[Zabala 2003] Zabala, G.; Vodkin, L. Cloning of the pleiotropic T locus in soybean and two recessive alleles that differentially affect structure and expression of the encoded flavonoid 3' hydroxylase (2003), Genetics, 163, 295-309.
[Hoshino 2003] Hoshino, A.; Morita, Y.; Choi, J.D.; Saito, N.; Toki, K.; Tanaka, Y.; Iida, S. Spontaneous mutations of the flavonoid 3'-hydroxylase gene conferring reddish flowers in the three morning glory species (2003), Plant Cell Physiol., 44, 990-1001.
[Castellarin 2006] Castellarin, S.D.; Di Gaspero, G.; Marconi, R.; Nonis, A.; Peterlunger, E.; Paillard, S.; Adam-Blondon, A.F.; Testolin, R. Colour variation in red grapevines (Vitis vinifera L.): genomic organisation, expression of flavonoid 3-hydroxylase, flavonoid 3,5-hydroxylase genes and related metabolite profiling of red cyanidin-/blue delphinidin-based anthocyanins in berry skin (2006), BMC Genomics, 7, 12.
[Xu 2007] Xu, B.B.; Li, J.N.; Zhang, X.K.; Wang, R.; Xie, L.L.; Chai, Y.R. Cloning and molecular characterization of a functional flavonoid 3'-hydroxylase gene from Brassica napus (2007), J. Plant Physiol., 164, 350-363.
[Shih 2006] Shih, C.H.; Chu, I.K.; Yip, W.K.; Lo, C. Differential expression of two flavonoid 3'-hydroxylase cDNAs involved in biosynthesis of anthocyanin pigments and 3-deoxyanthocyanidin phytoalexins in Sorghum (2006), Plant Cell Physiol., 47, 1412-1419.
[Seitz 2006] Seitz, C.; Eder, C.; Deiml, B.; Kellner, S.; Martens, S.; Forkmann, G. Cloning, functional identification and sequence analysis of flavonoid 3'-hydroxylase and flavonoid 3',5'-hydroxylase cDNAs reveals independent evolution of flavonoid 3,5-hydroxylase in the Asteraceae family (2006), Plant Mol. Biol., 61, 365-381.
[Bogs 2006] Bogs, J.; Ebadi, A.; McDavid, D.; Robinson, S.P. Identification of the flavonoid hydroxylases from grapevine and their regulation during fruit development (2006), Plant Physiol., 140, 279-291.
[Jeong 2006] Jeong, S.T.; Goto-Yamamoto, N.; Hashizume, K.; Esaka, M. Expression of the flavonoid 3'-hydroxylase and flavonoid 3',5'-hydroxylase genes and flavonoid composition in grape (Vitis vinifera) (2006), Plant Sci., 170, 61-69.
[Seitz 2007] Seitz, C.; Ameres, S.; Forkmann, G. Identification of the molecular basis for the functional difference between flavonoid 3'-hydroxylase and flavonoid 3',5'-hydroxylase (2007), FEBS Lett., 581, 3429-3434.
[Seo 2007] Seo, J.; Kim, S.W.; Kim, J.; Cha, H.W.; Liu, J.R. Co-expression of flavonoid 3',5'-hydroxylase and flavonoid 3'-hydroxylase accelerates decolorization in transgenic Chrysanthemum petals (2007), J. Plant Biol., 50, 626-631.
[Nagamatsu 2009] Nagamatsu, A.; Masuta, C.; Matsuura, H.; Kitamura, K.; Abe, J.; Kanazawa, A. Down-regulation of flavonoid 3'-hydroxylase gene expression by virus-induced gene silencing in soybean reveals the presence of a threshold mRNA level associated with pigmentation in pubescence (2009), J. Plant Physiol., 166, 32-39.
[Nakatsuka 2008] Nakatsuka, A.; Mizuta, D.; Kii, Y.; Miyajima, I.; Kobayashi, N. Isolation and expression analysis of flavonoid biosynthesis genes in evergreen azalea (2008), Sci. Hortic., 118, 314-320.
[Falginella 2010] Falginella, L.; Castellarin, S.D.; Testolin, R.; Gambetta, G.A.; Morgante, M.; Di Gaspero, G. Expansion and subfunctionalisation of flavonoid 3',5'-hydroxylases in the grapevine lineage (2010), BMC Genomics, 11, 562.
[Han 2010] Han, Y.; Vimolmangkang, S.; Soria-Guerra, R.E.; Rosales-Mendoza, S.; Zheng, D.; Lygin, A.V.; Korban, S.S. Ectopic expression of apple F3'H genes contributes to anthocyanin accumulation in the Arabidopsis tt7 mutant grown under nitrogen stress (2010), Plant Physiol., 153, 806-820.
[Sharma 2012] Sharma, M.; Chai, C.; Morohashi, K.; Grotewold, E.; Snook, M.; Chopra, S. Expression of flavonoid 3-hydroxylase is controlled by P1, the regulator of 3-deoxyflavonoid biosynthesis in maize (2012), BMC Plant Biol., 12, 196.
[Zhou 2012] Zhou, W.; Gong, Y.; Lu, X.; Huang, C.; Gao, F. Molecular cloning and characterization of a flavonoid 3-hydroxylase gene from purple-fleshed sweet potato (Ipomoea batatas) (2012), Mol. Biol. Rep., 39, 295-302.
[Momose 2013] Momose, M.; Nakayama, M.; Itoh, Y.; Umemoto, N.; Toguri, T.; Ozeki, Y. An active hAT transposable element causing bud mutation of carnation by insertion into the flavonoid 3-hydroxylase gene (2013), Mol. Genet. Genomics, 288, 175-184.
[Thill 2013] Thill, J.; Miosic, S.; Gotame, T.P.; Mikulic-Petkovsek, M.; Gosch, C.; Veberic, R.; Preuss, A.; Schwab, W.; Stampar, F.; Stich, K.; Halbwirth, H. Differential expression of flavonoid 3-hydroxylase during fruit development establishes the different B-ring hydroxylation patterns of flavonoids in Fragaria x ananassa and Fragaria vesca (2013), Plant Physiol. Biochem., 72, 72-78.
[Toda 2012] Toda, K.; Kuroiwa, H.; Senthil, K.; Shimada, N.; Aoki, T.; Ayabe, S.; Shimada, S.; Sakuta, M.; Miyazaki, Y.; Takahashi, R. The soybean F3H protein is localized to the tonoplast in the seed coat hilum (2012), Planta, 236, 79-89.
[De Palma 2014] De Palma, M.; Fratianni, F.; Nazzaro, F.; Tucci, M. Isolation and functional characterization of a novel gene coding for flavonoid 3'-hydroxylase from globe artichoke (2014), Biol. Plant., 58, 445-455 .
[Mizuno 2014] Mizuno, H.; Yazawa, T.; Kasuga, S.; Sawada, Y.; Ogata, J.; Ando, T.; Kanamori, H.; Yonemaru, J.; Wu, J.; Hirai, M.Y.; Matsumoto, T.; Kawahigashi, H. Expression level of a flavonoid 3-hydroxylase gene determines pathogen-induced color variation in sorghum (2014), BMC Res. Notes, 7, 761 .
[Mizuno 2016] Mizuno, H.; Yazawa, T.; Kasuga, S.; Sawada, Y.; Kanamori, H.; Ogo, Y.; Hirai, M.Y.; Matsumoto, T.; Kawahigashi, H. Expression of flavone synthase II and flavonoid 3-hydroxylase is associated with color Variation in tan-colored injured leaves of Sorghum (2016), Front. Plant Sci., 7, 1718 .
[Park 2016] Park, S.; Choi, M.J.; Lee, J.Y.; Kim, J.K.; Ha, S.H.; Lim, S.H. Molecular and biochemical analysis of two rice flavonoid 3-hydroxylase to evaluate their roles in flavonoid biosynthesis in rice grain (2016), Int. J. Mol. Sci., 17, 1549 .
[Zhou 2016] Zhou, T.S.; Zhou, R.; Yu, Y.B.; Xiao, Y.; Li, D.H.; Xiao, B.; Yu, O.; Yang, Y.J. Cloning and characterization of a flavonoid 3-hydroxylase gene from tea plant (Camellia sinensis) (2016), Int. J. Mol. Sci., 17, 261 .
[Miyahara 2016] Miyahara, T.; Hamada, A.; Okamoto, M.; Hirose, Y.; Sakaguchi, K.; Hatano, S.; Ozeki, Y. Identification of flavonoid 3'-hydroxylase in the yellow flower of Delphinium zalil (2016), J. Plant Physiol., 202, 92-96 .
[Li 2014] Li, Q.; Wang, J.; Sun, H.Y.; Shang, X. Flower color patterning in pansy (Viola x wittrockiana Gams.) is caused by the differential expression of three genes from the anthocyanin pathway in acyanic and cyanic flower areas (2014), Plant Physiol. Biochem., 84, 134-141 .
[Schlangen 2010] Schlangen, K.; Miosic, S.; Halbwirth, H. Allelic variants from Dahlia variabilis encode with functional differences in chalcone 3-hydroxylase activity (2010), Arch. Biochem. Biophys., 494, 40-45 .
[Schoenbohm 2000] Schoenbohm, C.; Martens, S.; Eder, C.; Forkmann, G.; Weisshaar, B. Identification of the Arabidopsis thaliana flavonoid 3-hydroxylase gene and functional expression of the encoded P450 enzyme (2000), Biol. Chem., 381, 749-753 .
[Huang 2012] Huang, W.; Sun, W.; Wang, Y. Isolation and molecular characterisation of flavonoid 3-hydroxylase and flavonoid 3, 5-hydroxylase genes from a traditional Chinese medicinal plant, Epimedium sagittatum (2012), Gene, 497, 125-130 .
[Ishiguro 2012] Ishiguro, K.; Taniguchi, M.; Tanaka, Y. Functional analysis of Antirrhinum kelloggii flavonoid 3-hydroxylase and flavonoid 3,5-hydroxylase genes; critical role in flower color and evolution in the genus Antirrhinum (2012), J. Plant Res., 125, 451-456 .
[Schwinn 2014] Schwinn, K.; Miosic, S.; Davies, K.; Thill, J.; Gotame, T.P.; Stich, K.; Halbwirth, H. The B-ring hydroxylation pattern of anthocyanins can be determined through activity of the flavonoid 3-hydroxylase on leucoanthocyanidins (2014), Planta, 240, 1003-1010 .
[Fukushima 2015] Fukushima, A.; Nakamura, M.; Suzuki, H.; Saito, K.; Yamazaki, M. High-throughput sequencing and de novo assembly of red and green forms of the Perilla frutescens var. crispa transcriptome (2015), PLoS ONE, 10, e0129154 .